EC 2.4.99.15: (KDO)3-lipid IVA (2-4) 3-deoxy-D-manno-octulosonic acid transferase (BRENDA)
Reaction: alpha-Kdo-(2->8)-alpha-Kdo-(2->4)-alpha-Kdo-(2->6)-lipid IVA + CMP-beta-Kdo = alpha-Kdo-(2->8)-[alpha-Kdo-(2->4)]-alpha-Kdo-(2->4)-alpha-Kdo-(2->6)-lipid IVA + CMP
Class: Transferases > Glycosyltransferases > Transferring other glycosyl groups
Synonyms: 3-deoxy-D-manno-oct-2-ulosonic acid transferases, Kdo transferase
MetaCyc pathways: Kdo transfer to lipid IVA (Chlamydia)

Holst, O.; Bock, K.; Brade, L.; Brade, H. The structures of oligosaccharide bisphosphates isolated from the lipopolysaccharide of a recombinant Escherichia coli strain expressing the gene gseA [3-deoxy-D-manno-octulopyranosonic acid (Kdo) transferase] of Chlamydia psittaci 6BC (1995), Eur. J. Biochem., 229, 194-200.
Organisms: Chlamydia psittaci, Chlamydia psittaci 6BC
Natural substrates and products: 3-deoxy-alpha-D-manno-oct-2-ulopyranosyl-(2->8)-3-deoxy-alpha-D-manno-oct-2-ulopyranosyl-(2->4)-3-deoxy-alpha-D-manno-oct-2-ulopyranosyl-(2->6)-2-deoxy-2-[[(3R)-3-hydroxytetradecanoyl]amino]-3-O-[(3R)-3-hydroxytetradecanoyl]-4-O-phosphono-beta-D-glucopyranosyl-(1->6)-2-deoxy-3-O-[(3R)-3-hydroxytetradecanoyl]-2-[[(3R)-3-hydroxytetradecanoyl]amino]-1-O-phosphono-alpha-D-glucopyranose + CMP-3-deoxy-D-manno-octulosonate -> 3-deoxy-alpha-D-manno-oct-2-ulopyranosyl-(2->8)-[3-deoxy-alpha-D-manno-oct-2-ulopyranosyl-(2->4)]-3-deoxy-alpha-D-manno-oct-2-ulopyranosyl-(2->4)-3-deoxy-alpha-D-manno-oct-2-ulopyranosyl-(2->6)-2-deoxy-2-[[(3R)-3-hydroxytetradecanoyl]amino]-3-O-[(3R)-3-hydroxytetradecanoyl]-4-O-phosphono-beta-D-glucopyranosyl-(1->6)-2-deoxy-3-O-[(3R)-3-hydroxytetradecanoyl]-2-[[(3R)-3-hydroxytetradecanoyl]amino]-1-O-phosphono-alpha-D-glucopyranose + CMP [Chlamydia psittaci]
Cloning: expression in Escherichia coli [Chlamydia psittaci]
Names used: 3-deoxy-D-manno-oct-2-ulosonic acid transferases [Chlamydia psittaci]; Kdo transferase [Chlamydia psittaci]

Brabetz, W.; Lindner, B.; Brade, H. Comparative analyses of secondary gene products of 3-deoxy-D-manno-oct-2-ulosonic acid transferases from Chlamydiaceae in Escherichia coli K-12 (2000), Eur. J. Biochem., 267, 5458-5465.
Organisms: Chlamydia psittaci
Reaction and mechanism: alpha-Kdo-(2->8)-alpha-Kdo-(2->4)-alpha-Kdo-(2->6)-lipid IVA + CMP-beta-Kdo = alpha-Kdo-(2->8)-[alpha-Kdo-(2->4)]-alpha-Kdo-(2->4)-alpha-Kdo-(2->6)-lipid IVA + CMP ((KDO)3-lipid IV(A) = 3-deoxy-alpha-D-manno-oct-2-ulopyranosyl-(2->8)-3-deoxy-alpha-D-manno-oct-2-ulopyranosyl-(2->4)-3-deoxy-alpha-D-manno-oct-2-ulopyranosyl-(2->6)-2-deoxy-2-[[(3R)-3-hydroxypentadecanoyl]amino]-3-O[(3R)-3-hydroxytetradecanoyl]-4-O-phosphono-beta-D-glucopyranosyl-(1->6)-2-deoxy-3-O-[(3R)-3-hydroxytetradecanoyl]-2-[[(3R)-3-hydroxytetradecanoyl]amino]-1-O-phosphono-alpha-D-glucopyranose. (KDO)4-lipid IV(A) = 3-deoxy-alpha-D-manno-oct-2-ulopyranosyl-(2->8)-[3-deoxy-alpha-D-manno-oct-2-ulopyranosyl-(2->4)]-3-deoxy-alpha-D-manno-oct-2-ulopyranosyl-(2->4)-3-deoxy-alpha-D-manno-oct-2-ulopyranosyl-(2->6)-2-deoxy-2-[[(3R)-3-hydroxypentadecanoyl]amino]-3-O-[(3R)-3-hydroxytetradecanoyl]-4-O-phosphono-beta-D-glucopyranosyl-(1->6)-2-deoxy-3-O-[(3R)-3-hydroxytetradecanoyl]-2-[[(3R)-3-hydroxytetradecanoyl]amino]-1-O-phosphono-alpha-D-glucopyranose)
Natural substrates and products: 3-deoxy-alpha-D-manno-oct-2-ulopyranosyl-(2->8)-3-deoxy-alpha-D-manno-oct-2-ulopyranosyl-(2->4)-3-deoxy-alpha-D-manno-oct-2-ulopyranosyl-(2->6)-2-deoxy-2-[[(3R)-3-hydroxytetradecanoyl]amino]-3-O-[(3R)-3-hydroxytetradecanoyl]-4-O-phosphono-beta-D-glucopyranosyl-(1->6)-2-deoxy-3-O-[(3R)-3-hydroxytetradecanoyl]-2-[[(3R)-3-hydroxytetradecanoyl]amino]-1-O-phosphono-alpha-D-glucopyranose + CMP-3-deoxy-D-manno-octulosonate -> 3-deoxy-alpha-D-manno-oct-2-ulopyranosyl-(2->8)-[3-deoxy-alpha-D-manno-oct-2-ulopyranosyl-(2->4)]-3-deoxy-alpha-D-manno-oct-2-ulopyranosyl-(2->4)-3-deoxy-alpha-D-manno-oct-2-ulopyranosyl-(2->6)-2-deoxy-2-[[(3R)-3-hydroxytetradecanoyl]amino]-3-O-[(3R)-3-hydroxytetradecanoyl]-4-O-phosphono-beta-D-glucopyranosyl-(1->6)-2-deoxy-3-O-[(3R)-3-hydroxytetradecanoyl]-2-[[(3R)-3-hydroxytetradecanoyl]amino]-1-O-phosphono-alpha-D-glucopyranose + CMP (chlamydial Kdo transferases can replace in Escherichia coli K-12 the host's KDO transferase and retain the product specificities described in their natural background. WaaA from Chlamydia psittaci transfers predominantly four KDO residues to lipid A, forming a branched tetrasaccharide with the structure alpha-KDO-(2,8)-[alpha-KDO-(2,4)]-alpha-KDO-(2,4)-alpha-KDO)
Substrates and products: 3-deoxy-alpha-D-manno-oct-2-ulopyranosyl-(2->8)-3-deoxy-alpha-D-manno-oct-2-ulopyranosyl-(2->4)-3-deoxy-alpha-D-manno-oct-2-ulopyranosyl-(2->6)-2-deoxy-2-[[(3R)-3-hydroxytetradecanoyl]amino]-3-O-[(3R)-3-hydroxytetradecanoyl]-4-O-phosphono-beta-D-glucopyranosyl-(1->6)-2-deoxy-3-O-[(3R)-3-hydroxytetradecanoyl]-2-[[(3R)-3-hydroxytetradecanoyl]amino]-1-O-phosphono-alpha-D-glucopyranose + CMP-3-deoxy-D-manno-octulosonate -> 3-deoxy-alpha-D-manno-oct-2-ulopyranosyl-(2->8)-[3-deoxy-alpha-D-manno-oct-2-ulopyranosyl-(2->4)]-3-deoxy-alpha-D-manno-oct-2-ulopyranosyl-(2->4)-3-deoxy-alpha-D-manno-oct-2-ulopyranosyl-(2->6)-2-deoxy-2-[[(3R)-3-hydroxytetradecanoyl]amino]-3-O-[(3R)-3-hydroxytetradecanoyl]-4-O-phosphono-beta-D-glucopyranosyl-(1->6)-2-deoxy-3-O-[(3R)-3-hydroxytetradecanoyl]-2-[[(3R)-3-hydroxytetradecanoyl]amino]-1-O-phosphono-alpha-D-glucopyranose + CMP
Function: physiological function (chlamydial Kdo transferases can replace in Escherichia coli K-12 the host's KDO transferase and retain the product specificities described in their natural background. WaaA from Chlamydia psittaci transfers predominantly four KDO residues to lipid A, forming a branched tetrasaccharide with the structure alpha-KDO-(2,8)-[alpha-KDO-(2,4)-alpha-KDO-(2,4)-alpha-KDO])
Cloning: expression in Escherichia coli. Chlamydial KDO transferases can replace in Escherichia coli K-12 the host's KDO transferase and retain the product specificities described in their natural background. WaaA from Chlamydia psittaci transfers predominantly four KDOo residues to lipid A, forming a branched tetrasaccharide with the structure alpha-KDO-(2,8)-[alpha-KDO-(2,4)]-alpha-KDO-(2,4)-alpha-KDO
Names used: 3-deoxy-D-manno-oct-2-ulosonic acid transferases; Kdo transferase